MNXR161581: Phospholipid: diacylglycerol acyltransferase (14:0/20:4(5Z,8Z,11Z,14Z)/16:1(9Z))

Reaction: 1,2-Diacyl-sn-glycerol(14:0/20:4(5Z,8Z,11Z,14Z)) + Phosphatidylcholine(16:0/16:1(9Z)) = 1-16:0-2-lysophosphatidylcholine + Triacylglycerol (14:0/20:4(5Z,8Z,11Z,14Z)/16:1(9Z))
Not balanced or not checked.

The same reaction in each source database:
- BiGG PLDAGAT_MYRS_ARA_HDE_PC_2_c (Phospholipid: diacylglycerol acyltransferase (14:0/20:4(5Z,8Z,11Z,14Z)/16:1(9Z))): 1-16:0-2-lysophosphatidylcholine + Triacylglycerol (14:0/20:4(5Z,8Z,11Z,14Z)/16:1(9Z)) = Phosphatidylcholine(16:0/16:1(9Z)) + 1,2-Diacyl-sn-glycerol(14:0/20:4(5Z,8Z,11Z,14Z))
